homochlorocyclizine
Mus musculus, Comparative Toxicogenomics Database, MeSH C034022

Effects on cell and tissue processes:
- homochlorocyclizine inhibits the reaction [INS protein results in increased establishment of protein localization to plasma membrane], in 3T3-L1 Cells (PMID 30591588)
- homochlorocyclizine inhibits the reaction [[INS protein results in increased establishment of protein localization to plasma membrane] which affects the localization of SLC2A4 protein], in 3T3-L1 Cells (PMID 30591588)
